Pantoprazole
Rattus norvegicus, Comparative Toxicogenomics Database, MeSH D000077402

Pantoprazole results in decreased expression of mRNA:
- C1qa, C1qc, C4bpa, C4bpb, Cfi, Cyp1a1, Serping1 (PMID 25626140)

Pantoprazole results in increased expression of protein:
- Cyp1a1, Cyp1a2, Cyp2b1, Cyp2b2 (PMID 9152597)

Pantoprazole results in increased expression of mRNA:
- Cyp1a2, Retsat, Ugt1a1, Ugt2b1 (PMID 25626140)

Interactions in context:
- Pantoprazole inhibits the reaction [Indomethacin results in increased activity of CASP3 protein] (PMID 18853145)
- Pantoprazole inhibits the reaction [Indomethacin results in increased expression of MPO protein] (PMID 16080005)
- Pantoprazole inhibits the reaction [Ketoprofen results in increased expression of MPO protein] (PMID 16080005)
- Pantoprazole inhibits the reaction [Piroxicam results in increased expression of MPO protein] (PMID 16080005)
- [Pantoprazole co-treated with Indomethacin] promotes the reaction [Acetic Acid results in increased expression of PCNA protein] (PMID 18853145)
- Pantoprazole promotes the reaction [Acetic Acid results in increased expression of PCNA protein] (PMID 18853145)

Effects on cell and tissue processes:
- Pantoprazole affects response to xenobiotic stimulus, in Microsomes, Liver (PMID 39643151)
- [Pantoprazole affects response to xenobiotic stimulus] which affects the metabolism of Rivaroxaban, in Microsomes, Liver (PMID 39643151)
